MNXR163860: protein-N6,N6-dimethyl-L-lysine:acceptor oxidoreductase (demethylating)

Reaction: Reduced acceptor + formaldehyde + Protein N6-methyl-L-lysine = Protein N6,N6-dimethyl-L-lysine + Acceptor + H2O
Not balanced or not checked.
Compounds:
- Reduced acceptor (MNXM1102419; keggC:C00030)
- formaldehyde (MNXM1364673; chebi:16842), CH2O, charge 0, SMILES [H]C([H])=O
- Protein N6-methyl-L-lysine (MNXM741639; keggC:C05544), C8H15N3O2*2, charge 0, SMILES [*]NC(=O)[C@H](CCCCNC)NC([*])=O
- Protein N6,N6-dimethyl-L-lysine (MNXM4089; chebi:8552), C9H17N3O2*2, charge 0, SMILES [*]NC(=O)[C@H](CCCCN(C)C)NC([*])=O
- Acceptor (MNXM8975; keggC:C00028)
- H2O (WATER; mnx:WATER), H2O, charge 0, SMILES [H]O[H]
EC numbers: 1.14.99.66 ([histone-H3]-N(6),N(6)-dimethyl-L-lysine(4) FAD-dependent demethylase)

The same reaction in each source database:
- KEGG R12463 (protein-N6,N6-dimethyl-L-lysine:acceptor oxidoreductase (demethylating)): Protein N6,N6-dimethyl-L-lysine + Acceptor + H2O <=> Protein N6-methyl-L-lysine + Formaldehyde + Reduced acceptor
